Pathway figure: Disparate roles of retinoid acid signaling molecules in kidney disease
Paper: Disparate roles of retinoid acid signaling molecules in kidney disease. Anqun Chen, et al. Am J Physiol Renal Physiol. 2021 May 1;320(5):F683-F692. PMC8174805, F2

Caption: Cellular and molecular mechanisms of retinoic acid (RA) in podocytes. The protective effects of RA on podocytes depend on the types of injury. RA can inhibit podocyte proliferation and differentiation in mice with human immunodeficiency virus (HIV)-associated nephropathy (HIVAN) through activation of the cAMP/PKA pathway and upregulation of Wilms’ tumor-1 (WT-1) and Kruppel-like factor 15 (KLF15) expression. In mice with crescentic glomerulonephritis [nephrotoxic serum (NTS) nephritis] and focal segmental glomerulosclerosis (FSGS), RA stimulates podocyte regeneration from parietal epithelial cells (PECs) via activation of retinoic acid receptor (RAR)α, and this protective effect is impaired by albuminuria. However, a high dose of RA may induce retinoic acid receptor responder protein 1 (RARRES1) expression, which can cause podocyte apoptosis, a potential side effect of RA. ADR, adriamycin; DKD, diabetic kidney disease.
